A KEGG ortholog group

Reactions catalysed
* Hydrogen sulfide + 3 NADP+ + 3 H2O <=> Sulfite + 3 NADPH + 3 H+ (R00858)

Pathways
* Sulfur metabolism (map00920)
* Metabolic pathways (map01100)
* Microbial metabolism in diverse environments (map01120)
* Sulfur cycle (map01320)

Modules
* Assimilatory sulfate reduction, sulfate => H2S (M00176)

Functional classification
* Enzymes > 1. Oxidoreductases > 1.8  Acting on a sulfur group of donors > 1.8.1  With NAD+ or NADP+ as acceptor > 1.8.1.2  assimilatory sulfite reductase (NADPH)

This ortholog is sulfite reductase (NADPH) hemoprotein beta-component.
KEGG ortholog K00381
Symbol: cysI
EC: 1.8.1.2

Genes in model organisms
* Saccharomyces cerevisiae (budding yeast): MET5
* Escherichia coli K-12 MG1655: cysI
* Bacillus subtilis subsp. subtilis 168: yvgQ
* Schizosaccharomyces pombe (fission yeast): sir1
* Pseudomonas aeruginosa PAO1: cysI, PA4130

Cross-references
* COG: COG0155
* GO: 0004783

References
* Ostrowski J et al. Characterization of the cysJIH regions of Salmonella typhimurium and Escherichia coli B. DNA sequences of cysI and cysH and a model for the siroheme-Fe4S4 active center of sulfite reductase hemoprotein based on amino acid homology with spinach nitrite reductase. J Biol Chem 264:15726-37 (1989) PMID:2670946
* Zeghouf M et al. A simplifed functional version of the Escherichia coli sulfite reductase. J Biol Chem 275:37651-6 (2000) doi:10.1074/jbc.M005619200
